Category: medulloblastoma
Organism: Homo sapiens
Source: CancerGeneCensus, tumour types somatic

Members (2):
1. KMT2C, SUFU